Sugar phosphate (cpd11782) in ModelSEED biochemistry

formula C12H22O14P, charge -1, mass 421.0

KEGG C00934

Formed in:
- Protein N-pros-phosphohistidine + Sugar <=> Protein histidine + Sugar phosphate (rxn06305, EC 2.7.1.69)
Consumed in:
- H2O + Sugar phosphate <=> Phosphate + Sugar (rxn05897, EC 3.1.3.23)